# Lorcaserin hydrochloride hemihydrate
KEGG drug D11566
Also called: Belviq (TN)

Properties
  Formula: (C11H14ClN)2. 2HCl. H2O
  Exact mass: 480.1269
  Mol weight: 482.3143

Efficacy
  Appetite suppressant, Serotonin 5-HT2c receptor agonist

Targets
  HTR2C

Pathways of the targets
  Neuroactive ligand-receptor interaction (hsa04080)
  Serotonergic synapse (hsa04726)

Classification
  Anatomical Therapeutic Chemical (ATC) classification > A ALIMENTARY TRACT AND METABOLISM > A08 ANTIOBESITY PREPARATIONS, EXCL. DIET PRODUCTS > A08A ANTIOBESITY PREPARATIONS, EXCL. DIET PRODUCTS > A08AA Centrally acting antiobesity products > A08AA11 Lorcaserin
  Target-based classification of drugs > G Protein-coupled receptors > Rhodopsin family > Serotonin > HTR2C

Comment
  ATC code: A08AA11
  Chemical structure group: DG03052

Cross-references
  CAS: 856681-05-5
  PubChem: 384585541
